Ondansetron Predicted Metabolism Pathway (SMP0174690)

Organism: Homo sapiens
Category: Metabolic

Proteins
Cytochrome P450 3A4 (CYP3A4, P08684)

Compounds and other labels in the diagram
Liver; Ondansetron

Summary
Metabolites of Ondansetron are predicted with biotransformer.

References
PMID 35536252, PMID 11181494, PMID 3460094, PMID 3267210